Relations of Homo sapiens CLBA1 in Comparative Toxicogenomics Database, through Pathway Commons
This database curates links between chemicals and genes. Its gene-to-gene pairs are inferred by rule, often only because both genes are linked to the same chemical, so the cited papers may not show a direct effect.

CLBA1 has its expression controlled by INS [PMID 28628672].
CLBA1 is affected by 2,3,7,8-tetrachlorodibenzodioxine [PMID 22298810]; 3-isobutyl-1-methyl-7H-xanthine [PMID 28628672]; 4,4'-sulfonyldiphenol [PMID 31601247]; Arsenic [PMID 32525701]; N(alpha)-methyl-L-tryptophan [PMID 31054353]; acrylamide [PMID 32763439]; aflatoxin B1 [PMID 21641981, 22100608]; all-trans-retinoic acid [PMID 33167477]; aristolochic acid A [PMID 33212167]; atrazine [PMID 22378314]; benzo[a]pyrene [PMID 22316170]; bisphenol F [PMID 28628672]; dexamethasone [PMID 28628672]; indometacin [PMID 28628672]; iron dichloride [PMID 35984750]; methyl methanesulfonate [PMID 23649840]; paracetamol [PMID 26690555]; rotenone [PMID 29955902]; sodium arsenite [PMID 25879800, 37682722]; urethane [PMID 28818685]; valproic acid [PMID 29154799].